# RLBP1
Organism: Homo sapiens

Complexes listed under this subunit:
- HT_DM_Cluster547: RLBP1, TTPA, CLVS2, CLVS1, HSD17B11, TTPAL [Compleat; PMID 22036573]